4-hydroxybenzylacetate (cpd16658) in ModelSEED biochemistry

formula C9H10O3, charge 0, mass 166.0

Formed in:
- 4-hydroxybenzylacetate [outside] <=> 4-hydroxybenzylacetate [inside] (rxn12411)
Consumed in:
- H2O + 4-hydroxybenzylacetate <=> Acetate + H+ + 4-Hydroxy-benzylalcohol (rxn12238)